Type: protein
Organism: Homo sapiens

Curated causal relations that act on it:
TFEB (Transcription factor EB) increases the expression of [this protein] by transcriptional regulation (indirect).
  Evidence (PMID 19556463; Figure 1): Under aberrant lysosomal storage conditions, TFEB translocated from the cytoplasm to the nucleus, resulting in the activation of its target genes. Expression analysis of lysosomal genes after TFEB overexpression and silencing. Blue bars show the fold change of the mRNA levels of lysosomal genes in TFEB- versus pcDNA3-transfected cells.

Regulated entity: SGSH
Identifier: P51688
Protein name: N-sulphoglucosamine sulphohydrolase